POLD3 (Homo sapiens): relations recorded in Comparative Toxicogenomics Database
Gene-to-gene relations here were derived automatically, often by joining two papers through a shared chemical. They need not mean that one gene acts on the other.

POLD3 has its expression controlled by INS [PMID 28628672]; NOG [PMID 27188386]; TP53 [PMID 32905825].
POLD3 has its state changed by AQP7 [PMID 11972053, 32406909]; AQP9 [PMID 11972053, 19341753, 32406909]; AS3MT [PMID 28537708, 32406909]; CTSL [PMID 23968587, 32406909]; DIO1 [PMID 16131326, 16935842, 17105838, 21565810, 22383522, 23397585]; DIO2 [PMID 22383522, 23397585, 26004626]; DIO3 [PMID 22383522, 23397585]; GSTO1 [PMID 16930657, 32406909]; PNP [PMID 12928150, 19248796, 32406909]; SLCO1B1 [PMID 16479312, 32406909].
POLD3 is affected by 2,3,7,8-tetrachlorodibenzodioxine [PMID 19465110, 21496263, 21570461, 22574217, 33387578]; 3,3',5-triiodo-L-thyronine [PMID 22383522]; 3-isobutyl-1-methyl-7H-xanthine [PMID 28628672]; Arsenic Trioxide [PMID 20458559]; Copper [PMID 20971185]; Enterolactone [PMID 19167446]; FR900359 [PMID 37730182]; Glyphosate [PMID 31295307]; Lactic Acid [PMID 30851411]; N(alpha)-methyl-L-tryptophan [PMID 31054353]; Resveratrol [PMID 19167446]; Vincristine [PMID 23649840]; acrylamide [PMID 32763439]; aflatoxin B1 [PMID 20106945]; all-trans-retinoic acid [PMID 16054129]; arsenite(3-) [PMID 32406909]; azathioprine [PMID 22623647]; benzo[a]pyrene [PMID 32234424]; biphenyl-4-amine [PMID 32905825]; bis(2-ethylhexyl) phthalate [PMID 31163220]; bisphenol A [PMID 29275510, 31601247, 37567409]; bisphenol F [PMID 28628672]; cadmium atom [PMID 21120746]; cadmium dichloride [PMID 26472689]; cannabidiol [PMID 36519830].
POLD3 is affected by carbamazepine [PMID 25979313]; cisplatin [PMID 27594783]; coumestrol [PMID 19167446]; cyclosporin A [PMID 20106945, 25562108]; dexamethasone [PMID 28628672]; dioxygen [PMID 24236059]; dorsomorphin [PMID 27188386]; doxorubicin [PMID 29803840]; guanine [PMID 26010525]; indometacin [PMID 28628672]; methyl methanesulfonate [PMID 23649840]; ozone [PMID 35430440]; paracetamol [PMID 22230336, 33387578]; phenylmercury acetate [PMID 26272509, 27188386]; piroxicam [PMID 21858171]; sodium arsenite [PMID 28595984, 34032870]; sulindac sulfide [PMID 16184548]; sunitinib [PMID 31533062]; trichostatin A [PMID 28542535]; troglitazone [PMID 19140230]; valproic acid [PMID 23179753, 26272509, 27188386].
POLD3 is in a complex with G3BP1; PCNA [PMID 9114436, 9279361, 9563011, 11328591, 11968016]; POLD1 [PMID 9114436, 9279361, 9563011, 11328591, 11968016, 14681455 and 2 more]; POLD2 [PMID 9114436, 9279361, 9563011, 11328591, 11968016, 14681455 and 5 more]; POLD4 [PMID 9114436, 9279361, 9563011, 11328591, 11968016, 14681455 and 2 more].